Tetraethyl Lead
Homo sapiens, Comparative Toxicogenomics Database, MeSH D013756

Effects on cell and tissue processes:
- Tetraethyl Lead affects behavior (PMID 15521604)
- Tetraethyl Lead results in decreased metal ion homeostasis, in Body Fluids (PMID 11450370)
- [Tetraethyl Lead results in decreased metal ion homeostasis] which results in increased abundance of Lead, in Blood (PMID 11450370)
- [Tetraethyl Lead results in decreased metal ion homeostasis] which results in increased abundance of Lead, in Urine (PMID 11450370)
